Benzylsuccinyl-CoA (cpd06709) in ModelSEED biochemistry

formula C32H41N7O19P3S, charge -5, mass 953.0; SMILES CC(C)(COP(=O)([O-])OP(=O)([O-])OC[C@H]1O[C@@H](n2cnc3c(N)ncnc32)[C@H](O)[C@@H]1OP(=O)([O-])[O-])[C@@H](O)C(=O)NCCC(=O)NCCSC(=O)[C@@H](CC(=O)[O-])Cc1ccccc1; InChIKey KIRGTNPWUTXDFF-PDQACDDGSA-I

Synonyms: (R)-2-benzylsuccinyl-CoA; (R)-benzylsuccinyl-CoA; (R)-2-Benzylsuccinyl-CoA; (R)-2-benzylsuccinyl-coenzyme A(5-); 3'-phosphonatoadenosine 5'-{3-[(3R)-4-({3-[(2-{[(2R)-2-benzyl-3-carboxylatopropanoyl]sulfanyl}ethyl)amino]-3-oxopropyl}amino)-3-hydroxy-2,2-dimethyl-4-oxobutyl] diphosphate}

KEGG C09817; MetaCyc BENZYLSUCCINYL-COA; ChEBI 57253; BiGG bzsuccoa

Formed in:
- Succinyl-CoA + Benzylsuccinate <=> Succinate + Benzylsuccinyl-CoA (rxn03868, EC 2.8.3.15)
Consumed in:
- Benzylsuccinyl-CoA + 2 Electron-transferring flavoprotein <=> E-Phenylitaconyl-CoA + 2 Reduced electron-transferring flavoprotein (rxn06940, EC 1.3.8.3, 1.3.99.21)
- 2 H+ + Benzylsuccinyl-CoA + 2 ETF-Oxidized <=> E-Phenylitaconyl-CoA + 2 ETF-Reduced (rxn25055, EC 1.3.8.3)
- Benzylsuccinyl-CoA + ETF-Oxidized <=> E-Phenylitaconyl-CoA + ETF-Reduced (rxn46187, EC 1.3.8.3)
- H+ + Benzylsuccinyl-CoA + oxidized [electron-transfer flavoprotein] <=> E-Phenylitaconyl-CoA + Reduced electron-transferring flavoprotein (rxn49375)